MNXR99585: Iron-sulfur cluster damage (peroxide, spontaneous)

Reaction: 2 Fe(3+) + 2 [3Fe-4S] damaged iron-sulfur cluster + 2 H2O = 2 [4Fe-4S](2+) cluster + H2O2
Not balanced or not checked.
Compounds:
- Fe(3+) (MNXM1370984; chebi:29034), Fe, charge 3, SMILES [Fe+3]
- [3Fe-4S] damaged iron-sulfur cluster (MNXM147396; biggM:3fe4s)
- H2O (WATER; mnx:WATER), H2O, charge 0, SMILES [H]O[H]
- [4Fe-4S](2+) cluster (MNXM732007; chebi:33722), H4Fe4S4, charge 2, SMILES [H]S12[Fe]3S4([H])[Fe]1S1([H])[Fe+]2S3([H])[Fe+]41
- H2O2 (MNXM732620; chebi:16240), H2O2, charge 0, SMILES [H]OO[H]

The same reaction in each source database:
- BiGG FESD1s (Iron-sulfur cluster damage (peroxide, spontaneous)): 2 [3Fe-4S] damaged iron-sulfur cluster + 2 Iron (Fe3+) + 2 H2O H2O = 2 [4Fe-4S] iron-sulfur cluster + 2 H+ + Hydrogen peroxide
